# Chalcogran
KEGG compound C08471

## Properties
- Formula: C9H16O2
- Exact mass: 156.1150
- Mol weight: 156.22

## Classification
- Lipids > PK  Polyketides > PK09 Polyether antibiotics

## Cross-references
- CAS: 38401-84-2
- PubChem: 10664
- ChEBI: 3570
- LIPIDMAPS: LMPK09000004
- KNApSAcK: C00001303
- NIKKAJI: J16.618I
